SSS1 (SGD:S000002493)
Organism: Saccharomyces cerevisiae S288C
Type: Gene Ontology causal activity model

Annotated activities:
- SSS1 acts in SRP-dependent cotranslational protein targeting to membrane, translocation [mutant phenotype: PMID 12860997]
- SSS1 acts in post-translational protein targeting to membrane, translocation [direct assay: PMID 7758110]
- SSS1 has structural molecule activity [mutant phenotype: PMID 7961662]
- SSS1 has transmembrane protein transporter activity; input MF(ALPHA)1 [direct assay: PMID 9252322]
Other statements:
- SSS1 (contributes to transmembrane protein transporter activity) [direct assay: PMID 7758110]
- SSS1 (located in endoplasmic reticulum) [high throughput direct assay: PMID 26928762]
- SSS1 (located in nuclear inner membrane) [direct assay: PMID 27831485]
- SSS1 (part of Sec61 translocon complex) [direct assay: PMID 8612571]
- SSS1 (part of Ssh1 translocon complex) [direct assay: PMID 8612571]